MNXR108979: CDPabequose:D-mannosyl-L-rhamnosyl-D-galactose-1-diphospholipid D-abequosyltransferase

Reaction: CDP (MNXM1102191) + H(+) (MNXM1) + alpha-D-Abe-(1->3)-alpha-D-Man-(1->4)-alpha-L-Rha-(1->3)-alpha-D-Gal-di-trans,octa-cis-undecaprenyl diphosphate (MNXM48370) = CDP-alpha-D-abequose (MNXM736336) + alpha-D-Man-(1->4)-alpha-L-Rha-(1->3)-alpha-D-Gal-di-trans,octa-cis-undecaprenyl diphosphate (MNXM738325)
Mass and charge balanced.
Compounds:
- CDP (MNXM1102191; chebi:58069), C9H12N3O11P2, charge -3, SMILES NC1=NC(=O)N([C@@H]2O[C@H](COP(=O)([O-])OP(=O)([O-])[O-])[C@@H](O)[C@H]2O)C=C1
- H(+) (MNXM1; mnx:PROTON), H, charge 1, SMILES [H+]
- alpha-D-Abe-(1->3)-alpha-D-Man-(1->4)-alpha-L-Rha-(1->3)-alpha-D-Gal-di-trans,octa-cis-undecaprenyl diphosphate (MNXM48370; chebi:157673), C79H130O24P2, charge -2, SMILES CC(C)=CCC/C(C)=C/CC/C(C)=C/CC/C(C)=C\CC/C(C)=C\CC/C(C)=C\CC/C(C)=C\CC/C(C)=C\CC/C(C)=C\CC/C(C)=C\CC/C(C)=C\COP(=O)([O-])OP(=O)([O-])O[C@H]1O[C@H](CO)[C@H](O)[C@H](O[C@@H]2O[C@@H](C)[C@H](O[C@H]3O[C@H](CO)[C@@H](O)[C@H](O[C@H]4O[C@H](C)[C@H](O)C[C@H]4O)[C@@H]3O)[C@@H](O)[C@H]2O)[C@H]1O
- CDP-alpha-D-abequose (MNXM736336; chebi:70784), C15H23N3O14P2, charge -2, SMILES C[C@H]1O[C@H](OP(=O)([O-])OP(=O)([O-])OC[C@H]2O[C@@H](N3C=CC(N)=NC3=O)[C@H](O)[C@@H]2O)[C@H](O)C[C@H]1O
- alpha-D-Man-(1->4)-alpha-L-Rha-(1->3)-alpha-D-Gal-di-trans,octa-cis-undecaprenyl diphosphate (MNXM738325; chebi:157670), C73H120O21P2, charge -2, SMILES CC(C)=CCC/C(C)=C/CC/C(C)=C/CC/C(C)=C\CC/C(C)=C\CC/C(C)=C\CC/C(C)=C\CC/C(C)=C\CC/C(C)=C\CC/C(C)=C\CC/C(C)=C\COP(=O)([O-])OP(=O)([O-])O[C@H]1O[C@H](CO)[C@H](O)[C@H](O[C@@H]2O[C@@H](C)[C@H](O[C@H]3O[C@H](CO)[C@@H](O)[C@H](O)[C@@H]3O)[C@@H](O)[C@H]2O)[C@H]1O
EC numbers: 2.4.1.60 (CDP-abequose:alpha-D-Man-(1->4)-alpha-L-Rha-(1->3)-alpha-D-Gal-PP-Und alpha-1,3-abequosyltransferase)

The same reaction in each source database:
- KEGG R04581 (CDPabequose:D-mannosyl-L-rhamnosyl-D-galactose-1-diphospholipid D-abequosyltransferase): CDP-abequose + alpha-D-Mannosyl-(1->4)-alpha-L-rhamnosyl-(1->3)-alpha-D-galactosyl-diphosphoundecaprenol <=> CDP + alpha-D-Abequosyl-(1->3)-alpha-D-mannosyl-(1->4)-alpha-L-rhamnosyl-(1->3)-alpha-D-galactosyl-diphosphoundecaprenol
- MetaCyc ABEQUOSYLTRANSFERASE-RXN: CDP-alpha-abequose + alpha-D-Man--(1->4)-alpha-L-Rha-(1->3)-alpha-D-Gal-PP-Und => alpha-Abe-(1->3)-alpha-D-Man-(1->4)-alpha-L-Rha-(1->3)-alpha-D-Gal-PP-Und + CDP + H+
- Rhea 34183: CDP-alpha-D-abequose + alpha-D-Man-(1->4)-alpha-L-Rha-(1->3)-alpha-D-Gal-di-trans,octa-cis-undecaprenyl diphosphate = alpha-D-Abe-(1->3)-alpha-D-Man-(1->4)-alpha-L-Rha-(1->3)-alpha-D-Gal-di-trans,octa-cis-undecaprenyl diphosphate + CDP + H(+)
- ModelSEED rxn06733 (CDPabequose:D-mannosyl-L-rhamnosyl-D-galactose-1-diphospholipid D-abequosyltransferase; CDPabequose:D-mannosyl-L-rhamnosyl-D-galactose-1-diphospholipid; D-abequosyltransferase; R04581): CDP-abequose + D-Mannosyl-L-rhamnosyl-D-galactose-1-diphospholipid = CDP + D-Abequosyl-D-mannosyl-rhamnosyl-D-galactose-1-diphospholipid
